Reaction catalysed:
- 4-hydroxybenzoate + H(+) = phenol + CO2
Rhea reactions: 4-hydroxybenzoate + H(+) = phenol + CO2 (RHEA:10876)
Cofactors recorded on its proteins: prenylated FMN (3), Mn(2+) (3)

Swiss-Prot proteins (4 in 4 organisms):
- Bacillus subtilis (strain 168): bsdC (P94405)
- Chlamydia pneumoniae (Chlamydophila pneumoniae): CPn_0328 (Q9Z8L0)
- Escherichia coli O157:H7: edcC (Q7DBA7)
- Sedimentibacter hydroxybenzoicus (Clostridium hydroxybenzoicum): shdC (Q9S4M7)

This is EC 4.1.1.61, 4-hydroxybenzoate decarboxylase.
Other names: 4-hydroxybenzoate carboxy-lyase; p-hydroxybenzoate decarboxylase
Class: Lyases (EC 4.-.-.-) > Carbon-carbon lyases (EC 4.1.-.-) > Carboxy-lyases (EC 4.1.1.-)
